MNXR155824: Dehydrosqualene synthase

Reaction: 15-cis-4,4'-diapophytoene (MNXM1092920) + diphosphate (MNXM11) = Presqualene diphosphate (MNXM738585)
Not balanced or not checked.
Compounds:
- 15-cis-4,4'-diapophytoene (MNXM1092920; biggM:dppt)
- diphosphate (MNXM11; chebi:33019), HO7P2, charge -3, SMILES [H]OP(=O)([O-])OP(=O)([O-])[O-]
- Presqualene diphosphate (MNXM738585; biggM:psqldp)

The same reaction in each source database:
- BiGG DHSQS (Dehydrosqualene synthase): Diphosphate + 15-cis-4,4'-diapophytoene = Presqualene diphosphate
